MNXR159472: TARTRATE-DEHYDROGENASE-RXN

Reaction: 2-hydroxy-3-oxosuccinate(2-) (MNXM1091683) + NADH (MNXM10) = (2R,3R)-tartrate (MNXM737997) + NAD(+) (MNXM8)
Not balanced or not checked.

The same reaction in each source database:
- BiGG LTARTDH (TARTRATE-DEHYDROGENASE-RXN): Nicotinamide adenine dinucleotide + L-tartrate = H+ + Nicotinamide adenine dinucleotide - reduced + 2-hydroxy-3-oxosuccinate(2-)
